Pathway figure: The proposed mechanism involved in the protective effects of MG53 on PPARA in SIMD rats
Paper: MG53 Protects against Sepsis-Induced Myocardial Dysfunction by Upregulating Peroxisome Proliferator-Activated Receptor-α. Xue Han, et al. Oxid Med Cell Longev. 2020;2020:7413693. PMC7474382, F8
Automatic matches of the figure's words to Mus musculus gene names (unchecked): Fas, Bax, ba

Caption: Schematic of the proposed mechanism involved in the protective effects of MG53 on PPARα in SIMD rats. Sepsis caused the H-FABP released from cardiomyocyte plasma and downregulated MG53 and PPARα protein levels. Endogenously, ROS were overproduced resulting in the activation of the caspase-3-dependent apoptosis pathway. Also, large amounts of inflammatory cytokines (IL-1, IL-6, and TNF-α) were generated due to the activation of some proinflammatory pathways (such as NF-κB) after SIMD. The supplementation of MG53 upregulated PPARα, attenuated cardiomyocyte damage, and prevented H-FABP release. H-FABP facilitated FAs transfer and activated PPARα. PPARα exhibited an anti-inflammatory effect through the inhibition of proinflammatory signaling pathways, such as NF-κB. Also, PPARα heterodimerized with RXR, banded to PPRE, and then recruited RNA Pol II to regulate gene function to play a crucial part in antioxidant stress, antiapoptosis, and promoting FAs metabolism. RXR = retinoid X receptor; RNA Pol II = RNA polymerase II; PPRE = PPAR response element; FAs = fatty acids.
